FWA regulon
Arabidopsis thaliana, ATRM (Arabidopsis Transcriptional Regulatory Map)

Regulator gene: AT4G25530, FLOWERING WAGENINGEN

Activated targets (1):
- AP1 (AT1G69120), K-box region and MADS-box transcription factor family protein: PMID 10583961, 9401118, 10097382, 10852935, 11382816, 10368173
